S-adenosyl-L-methionine:5,7,4'-trihydroxyflavone 4'-O-methyltransferase
KEGG reaction R03571

[Equation]
S-Adenosyl-L-methionine + Apigenin <=> S-Adenosyl-L-homocysteine + Acacetin

[Compounds]
  S-Adenosyl-L-methionine (C00019, C15H22N6O5S)
  S-Adenosyl-L-homocysteine (C00021, C14H20N6O5S)
  Acacetin (C01470, C16H12O5)
  Apigenin (C01477, C15H10O5)

[Substrate-product pairs]
  S-Adenosyl-L-methionine / S-Adenosyl-L-homocysteine (RC00003)
  Acacetin / Apigenin (RC00392)

[Pathways]
  Flavone and flavonol biosynthesis (map00944)

[Enzymes]
  apigenin 4'-O-methyltransferase (EC 2.1.1.75)

[Comment]
  apigenin 4'-O-methyltransferase

[Cross-references]
  RHEA: 20432
